Glycine receptor subunit alpha-1 (gene GLRA1, UniProt P23415, HMDBP08216, locus 5q32); also called Glycine receptor 48 kDa subunit, Glycine receptor strychnine-binding subunit

Organism: Homo sapiens
Location: Cell membrane; Multi-pass membrane protein; Multi-pass membrane protein; Cell junction; synapse; postsynaptic cell membrane
General function: Involved in ion transport
Specific function: The glycine receptor is a neurotransmitter-gated ion channel. Binding of glycine to its receptor increases the chloride conductance and thus produces hyperpolarization (inhibition of neuronal firing)
Domains: Neur_chan_LBD (PF02931), Neur_chan_memb (PF02932)

Associated metabolites
Chloride ion; Glycine (PMID 17154252, 16884688); Ethanol (PMID 17139284, 17016423, 21044637, 20713066, 9452448); Taurine; Enflurane (PMID 17139284, 17016423, 16973644); Lindane (PMID 12614680, 20600211); Isoflurane (PMID 17139284, 17016423, 16973644); Methoxyflurane (PMID 17139284, 17016423, 10683198); Trifluoroacetic acid (PMID 17139284, 17016423, 15287733); Desflurane (PMID 17139284, 17016423, 16973644); Sevoflurane (PMID 17139284, 17016423)

Gene Ontology
Component: cell part; membrane; membrane part; postsynaptic membrane; intrinsic to membrane; integral to membrane; integral to plasma membrane
Function: glycine binding; binding; transmitter-gated ion channel activity; extracellular-glycine-gated chloride channel activity; inhibitory extracellular ligand-gated ion channel activity; extracellular ligand-gated ion channel activity; ligand-gated ion channel activity; ion channel activity; ion transmembrane transporter activity; substrate-specific transmembrane transporter activity; transmembrane transporter activity; transporter activity; amino acid binding; carboxylic acid binding
Process: inorganic anion transport; anion transport; ion transport; transport; chloride transport; establishment of localization

References
PMID 14702039, PMID 15489334, PMID 2155780, PMID 19861413, PMID 12667090, PMID 15952785, PMID 8298642, PMID 7925268, PMID 7981700, PMID 7881416, PMID 7611730, PMID 8571969, PMID 8733061, PMID 9067762, PMID 10514101, PMID 9920650